Reaction catalysed:
- (2S)-2-[(R)-1-carboxyethylamino]pentanoate + NAD(+) + H2O = L-2-aminopentanoate + pyruvate + NADH + H(+)
Rhea reactions: (2S)-2-[(R)-1-carboxyethylamino]pentanoate + NAD(+) + H2O = L-2-aminopentanoate + pyruvate + NADH + H(+) (RHEA:21592)

Swiss-Prot proteins (1 in 1 organisms):
- Arthrobacter sp. (strain 1C): odh (Q44297)

This is EC 1.5.1.28, opine dehydrogenase.
Class: Oxidoreductases (EC 1.-.-.-) > Acting on the CH-NH group of donors (EC 1.5.-.-) > With NAD(+) or NADP(+) as acceptor (EC 1.5.1.-)
Comments:
- in the forward direction, the enzyme from Arthrobacter sp. acts also on secondary amine dicarboxylates such as N-(1-carboxyethyl)methionine and N-(1-carboxyethyl)phenylalanine.
- Dehydrogenation forms an imine, which dissociates to the amino acid and pyruvate.
- In the reverse direction, the enzyme acts also on neutral amino acids as an amino donor.
- They include L-amino acids such as 2-aminopentanoic acid, 2-aminobutyric acid, 2-aminohexanoic acid, 3-chloroalanine, O-acetylserine, methionine, isoleucine, valine, phenylalanine, leucine and alanine.
- The amino acceptors include 2-oxoacids such as pyruvate, oxaloacetate, glyoxylate and 2-oxobutyrate.
